Organism: Mus musculus
Source: miRTarBase
Content: experimentally tested microRNA to target interactions; genes are those of the organism named

Weak evidence from HITS-CLIP, PMID 21258322 (4):
- Magee1 (MAGE family member E1)
- Pdxk (pyridoxal (pyridoxine, vitamin B6) kinase)
- Ptgr2 (prostaglandin reductase 2)
- Rwdd4a (RWD domain containing 4A)

Weak evidence from HITS-CLIP, PMID 23142080 (8):
Abi3bp Ceacam1 Gbp7 Mfsd11 Mphosph9 Pde4dip Rassf10 Senp5

Weak evidence from HITS-CLIP, PMID 23597149 (2):
Adcyap1r1 Ogfod1

Weak evidence from HITS-CLIP, PMID 25083871 (15):
C2cd3 Ccdc169 Dimt1 Elovl5 Gfra2 Hao1 Kcnmb2 Ndufaf4 Nectin1 Rassf5 Sec61b Six6 Spam1 Tead3 Trim2

microRNA: mmu-miR-374c-5p
